MNXR165272: reaction in the MetaNetX namespace

Reaction: 2-methylpropanoyl-CoA (MNXM1104531) + 2,4-di(2-methyl)butanoyl-3-(6-methyl)heptanoyl-sucrose (MNXM818619) = CoA (MNXM727276) + 2,4-di(2-methyl)butanoyl-3-(6-methyl)heptanoyl-6-isobutanoyl-sucrose (MNXM818622)
Mass and charge balanced.
Compounds:
- 2-methylpropanoyl-CoA (MNXM1104531; chebi:57338), C25H38N7O17P3S, charge -4, SMILES CC(C)C(=O)SCCNC(=O)CCNC(=O)[C@H](O)C(C)(C)COP(=O)([O-])OP(=O)([O-])OC[C@H]1O[C@@H](N2C=NC3=C2N=CN=C3N)[C@H](O)[C@@H]1OP(=O)([O-])[O-]
- 2,4-di(2-methyl)butanoyl-3-(6-methyl)heptanoyl-sucrose (MNXM818619; metacycM:CPD-20296), C30H52O14, charge 0, SMILES CCC(C)C(=O)O[C@H]1[C@@H](O[C@]2(CO)O[C@H](CO)[C@@H](O)[C@@H]2O)O[C@H](CO)[C@@H](OC(=O)C(C)CC)[C@@H]1OC(=O)CCCCC(C)C
- CoA (MNXM727276; chebi:57287), C21H32N7O16P3S, charge -4, SMILES CC(C)(COP(=O)([O-])OP(=O)([O-])OC[C@H]1O[C@@H](N2C=NC3=C2N=CN=C3N)[C@H](O)[C@@H]1OP(=O)([O-])[O-])[C@@H](O)C(=O)NCCC(=O)NCCS
- 2,4-di(2-methyl)butanoyl-3-(6-methyl)heptanoyl-6-isobutanoyl-sucrose (MNXM818622; metacycM:CPD-20299), C34H58O15, charge 0, SMILES CCC(C)C(=O)O[C@H]1[C@@H](O[C@]2(CO)O[C@H](CO)[C@@H](O)[C@@H]2O)O[C@H](COC(=O)C(C)C)[C@@H](OC(=O)C(C)CC)[C@@H]1OC(=O)CCCCC(C)C
EC numbers: 2.3.1

The same reaction in each source database:
- MetaCyc RXN18C3-113: 2,4-di(2-methyl)butanoyl-3-(6-methyl)heptanoyl-sucrose + isobutanoyl-CoA => 2,4-di(2-methyl)butanoyl-3-(6-methyl)heptanoyl-6-isobutanoyl-sucrose + coenzyme A
